Scoparone (cpd06206) in ModelSEED biochemistry

formula C11H10O4, charge 0, mass 206.0; SMILES COc1cc2ccc(=O)oc2cc1OC; InChIKey GUAFOGOEJLSQBT-UHFFFAOYSA-N

Synonyms: 6,7-Dimethoxycoumarin; 6,7-Dimethylesculetin; 6,7-dimethoxy-2H-1-benzopyran-2-one; 6,7-dimethoxy-2H-chromen-2-one; 6,7-dimethoxybenzopyran-2-one; 6,7-dimethoxycoumarin; 6,7-dimethylesculetin; Escoparone

KEGG C09311; MetaCyc CPD-14452; ChEBI 9055

Formed in:
- Isoscopoletin <=> Scoparone + Demethylated-methyl-acceptors (rxn28472)
- Scopoletin <=> Scoparone + Demethylated-methyl-acceptors (rxn28473)
- S-Adenosyl-L-methionine + Isoscopoletin <=> S-Adenosyl-homocysteine + H+ + Scoparone (rxn44476)
- S-Adenosyl-L-methionine + Scopoletin <=> S-Adenosyl-homocysteine + H+ + Scoparone (rxn56632)